Major signaling pathways activated through IGF-1R and EGF-R in adrenocortical carcinoma
The role of epithelial growth factors and insulin growth factors in the adrenal neoplasms. Anna Angelousi, et al. Ann Transl Med. 2018 Jun;6(12):253. PMC6046285, F1

Major signaling pathways activated through IGF-1R and EGF-R in adrenocortical carcinoma. Activation of PI3K/AKT/mTOR and MAPK (Ras/Raf/MEK/ERK) intracellular pathway by either receptor results in cell survival, proliferation and tumor growth. Corresponding downstream molecules inhibitors (rosiglitazone, metformin, temsirolimus) and antibodies that target directly EGFR (erlotinib), IGF-1R (figitumumab, cetuximab) and IGF-1 (IMC-A12) are shown in this figure. IGF-2R lacks tyrosine kinase activity. EGF, epidermal growth factor; EGFR, epidermal growth factor receptor; IGF-1, insulin-like growth factor; IGF-1R, insulin-like growth factor-1 receptor; IGFBP, insulin growth factor binding proteins; IRS, insulin receptor substrate; SHC, SHC adaptor protein; PI3K, phosphatidylinositol 3-kinase; AKT, protein kinase B; mTOR, mammalian target of rapamycin; RAS, rat sarcoma viral oncogene homolog; RAF, rapidly accelerated fibrosarcoma; MEK, mitogen-activated protein kinase/extracellular signal-regulated kinase; ERK, extracellular signal-regulated kinase.

Text mining of the figure suggests these Homo sapiens genes: IGF2, EGF, IGF1, IGF1R, EGFR, IGF2R, MTOR
